N4-Acetylcytidine
KEGG compound C22293

[Properties]
Formula: C11H15N3O6
Exact mass: 285.0961
Mol weight: 285.25

[Reactions]
N4-Acetylcytidine + H2O <=> Cytidine + Acetate (R12635, EC 3.5.1.135)

[Cross-references]
CAS: 3768-18-1
